Interactions between VHL, HIF and the NFKB signaling pathway
Cell death-related molecules and biomarkers for renal cell carcinoma targeted therapy. Yongchang Lai, et al. Cancer Cell Int. 2019;19:221. PMC6708252, F1

Interactions between VHL, HIF and the NF-κB signaling pathway. Inactivation of VHL initiates multiple downstream signaling pathways, including the HIF/VEGF and NF-κB transcription factor/HIF pathways, which become the basis of the crosstalk between cell death-related molecules, immunotherapy and targeted therapy

Candidate Homo sapiens genes, from OCR of the figure and alias matching: VHL, EGF, XIAP, TNF
